Causal activity model. Organism: Homo sapiens.

1. cytokine activity, enabled by IL36B [sequence similarity: GO_REF:0000024]
   input: IL36R [GO_REF:0000024]; IL36R [GO_REF:0000024]
   occurs in: extracellular region [GO_REF:0000024]
   part of: cytokine-mediated signaling pathway (part of positive regulation of inflammatory response) [GO_REF:0000024]
   directly positively regulates (+) step 2 (IL36R cytokine receptor activity) [sequence similarity: GO_REF:0000024]

2. cytokine receptor activity, enabled by IL36R [sequence similarity: GO_REF:0000024]
   occurs in: plasma membrane (part of conventional dendritic cell) [GO_REF:0000024]
   part of: cytokine-mediated signaling pathway (part of positive regulation of inflammatory response) [GO_REF:0000024]
   indirectly positively regulates (+) step 3 (MAPK14 MAP kinase activity) [sequence similarity: GO_REF:0000024]

3. MAP kinase activity, enabled by MAPK14 [sequence similarity: GO_REF:0000024]
   occurs in: cytosol (part of conventional dendritic cell) [GO_REF:0000024]
   part of: myeloid dendritic cell activation involved in immune response (part of cytokine-mediated signaling pathway (part of positive regulation of inflammatory response)) [GO_REF:0000024]

Gene products: IL36B, IL36R, MAPK14

Model: IL-36 signaling in dendritic cell (Human)
Human model inferred by ISS (ECO:0000250, GO_REF:0000024) from mouse model gomodel:6a6ba88c00001743 "IL-36 signaling in dendritic cell & T cell activation (Mouse)"; with/from = mouse MGI orthologs. Created with GO AI HUB.